MNXR196536: reaction in the MetaNetX namespace

Reaction: FMNH2 + idramantone + 2 H(+) + O2 = FMN + 1-hydroxy-4-oxahomoadamantan-5-one + H2O
Mass and charge balanced.
Compounds:
- FMNH2 (MNXM1107623; chebi:57618), C17H21N4O9P, charge -2, SMILES CC1=C(C)C=C2C(=C1)NC1=C(NC(=O)NC1=O)N2C[C@H](O)[C@H](O)[C@H](O)COP(=O)([O-])[O-]
- idramantone (MNXM11853; chebi:48581), C10H14O2, charge 0, SMILES O=C1C2CC3CC1CC(O)(C3)C2
- H(+) (MNXM1; mnx:PROTON), H, charge 1, SMILES [H+]
- O2 (MNXM735438; chebi:15379), O2, charge 0, SMILES O=O
- FMN (MNXM1364147; chebi:17621), C17H21N4O9P, charge 0, SMILES CC1=C(C)C=C2C(=C1)N=C1C(=O)NC(=O)N=C1N2C[C@H](O)[C@H](O)[C@H](O)COP(=O)(O)O
- 1-hydroxy-4-oxahomoadamantan-5-one (MNXM9614; chebi:19051), C10H14O3, charge 0, SMILES O=C1OC2CC3CC1CC(O)(C3)C2
- H2O (WATER; mnx:WATER), H2O, charge 0, SMILES [H]O[H]

The same reaction in each source database:
- ModelSEED rxn44481: O2 + FMNH2 + 5-hydroxyadamantan-2-one = H2O + FMN + 1-hydroxy-4-oxahomoadamantan-5-one
